Reaction: H(+) (MNXM1) + 18-hydroxy-9,10-epoxy-octadecanoate (MNXM5585) + H2O (WATER) = 9,10,18-trihydroxyoctadecanoic acid (MNXM6981)
Mass and charge balanced.

The same reaction in each source database:
- KEGG: 9,10-Epoxy-18-hydroxystearate + H2O <=> 9,10,18-Trihydroxystearate
- MetaCyc: 9,10-epoxy-18-hydroxystearate + H2O => 9,10,18-trihydroxystearate
- ModelSEED: H2O + 9,10-Epoxy-18-hydroxystearate = 9,10,18-Trihydroxystearate

Names: 9,10-epoxy-18-hydroxystearate hydrolase; R09464; RXN-1065.v; RXN-1065; reac_628
EC numbers: 3.3.2; 3.3.2.-
Source identifiers: KEGG R09464, MetaCyc RXN-1065, ModelSEED rxn16304, ModelSEED rxn21003, ModelSEED rxn30773
MetaNetX MNXR112887
